MNXR135030: ATP:ammonia phosphotransferase

Reaction: Phosphoramide + ADP = ATP + NH4(+)
Not balanced or not checked.
Compounds:
- Phosphoramide (MNXM20530; keggC:C02058), H6NO3P*, charge 0, SMILES [H]OP(=O)(O[H])N([H])[*]([H])([H])[H]
- ADP (MNXM40333; chebi:456216), C10H12N5O10P2, charge -3, SMILES NC1=NC=NC2=C1N=CN2[C@@H]1O[C@H](COP(=O)([O-])OP(=O)([O-])[O-])[C@@H](O)[C@H]1O
- ATP (MNXM3; chebi:30616), C10H12N5O13P3, charge -4, SMILES NC1=NC=NC2=C1N=CN2[C@@H]1O[C@H](COP(=O)([O-])OP(=O)([O-])OP(=O)([O-])[O-])[C@@H](O)[C@H]1O
- NH4(+) (MNXM729302; chebi:28938), H4N, charge 1, SMILES [H][N+]([H])([H])[H]
EC numbers: 2.7.3.8 (ammonia kinase)

The same reaction in each source database:
- ModelSEED rxn05777 (ATP:ammonia phosphotransferase): ATP + NH3 = ADP + 2 H+ + Phosphoramide
